RHEA:41760: a ganglioside GM3 (d18:1(4E)) + CMP-N-acetyl-beta-neuraminate = a ganglioside GD3 (d18:1(4E)) + CMP + H(+)

Participants:
- a ganglioside GM3 (d18:1(4E)) [α-N-acetylneuraminosyl-(2→3)-β-D-galactosyl-(1→4)-β-D-glucosyl-(1↔1')-N-acylsphingosine(1−)]: CHEBI:60065; formula C42H72N2O21R, charge -1; SMILES *C(=O)N[C@@H](CO[C@@H]1O[C@H](CO)[C@@H](O[C@@H]2O[C@H](CO)[C@H](O)[C@H](O[C@]3(C(=O)[O-])C[C@H](O)[C@@H](NC(C)=O)[C@H]([C@H](O)[C@H](O)CO)O3)[C@H]2O)[C@H](O)[C@H]1O)[C@H](O)/C=C/CCCCCCCCCCCCC
- CMP-N-acetyl-beta-neuraminate [CMP-N-acetyl-β-neuraminate(2−)]: CHEBI:57812; formula C20H29N4O16P, charge -2; SMILES CC(=O)N[C@H]1[C@H]([C@H](O)[C@H](O)CO)O[C@](OP(=O)([O-])OC[C@H]2O[C@@H](n3ccc(N)nc3=O)[C@H](O)[C@@H]2O)(C(=O)[O-])C[C@@H]1O
- a ganglioside GD3 (d18:1(4E)) [ganglioside GD3(2−)]: CHEBI:78436; formula C53H88N3O29R, charge -2; SMILES *C(=O)N[C@@H](CO[C@@H]1O[C@H](CO)[C@@H](O[C@@H]2O[C@H](CO)[C@H](O)[C@H](O[C@]3(C(=O)[O-])C[C@H](O)[C@@H](NC(C)=O)[C@H]([C@H](O)[C@@H](CO)O[C@]4(C(=O)[O-])C[C@H](O)[C@@H](NC(C)=O)[C@H]([C@H](O)[C@H](O)CO)O4)O3)[C@H]2O)[C@H](O)[C@H]1O)[C@H](O)/C=C/CCCCCCCCCCCCC
- CMP [cytidine 5'-monophosphate(2−)]: CHEBI:60377; formula C9H12N3O8P, charge -2; SMILES Nc1ccn([C@@H]2O[C@H](COP(=O)([O-])[O-])[C@@H](O)[C@H]2O)c(=O)n1
- H(+) [hydron]: CHEBI:15378; formula H, charge 1; SMILES [H+]
Reaction SMILES (left to right): *C(=O)N[C@@H](CO[C@@H]1O[C@H](CO)[C@@H](O[C@@H]2O[C@H](CO)[C@H](O)[C@H](O[C@]3(C(=O)[O-])C[C@H](O)[C@@H](NC(C)=O)[C@H]([C@H](O)[C@H](O)CO)O3)[C@H]2O)[C@H](O)[C@H]1O)[C@H](O)/C=C/CCCCCCCCCCCCC.[H][C@@]1([C@H](O)[C@H](O)CO)O[C@](OP(=O)([O-])OC[C@H]2O[C@@H](N3C=CC(N)=NC3=O)[C@H](O)[C@@H]2O)(C(=O)[O-])C[C@H](O)[C@H]1NC(C)=O>>*C(=O)N[C@@H](CO[C@@H]1O[C@H](CO)[C@@H](O[C@@H]2O[C@H](CO)[C@H](O)[C@H](O[C@]3(C(=O)[O-])C[C@H](O)[C@@H](NC(C)=O)[C@]([H])([C@H](O)[C@@H](CO)O[C@]4(C(=O)[O-])C[C@H](O)[C@@H](NC(C)=O)[C@]([H])([C@H](O)[C@H](O)CO)O4)O3)[C@H]2O)[C@H](O)[C@H]1O)[C@H](O)/C=C/CCCCCCCCCCCCC.NC1=NC(=O)N([C@@H]2O[C@H](COP(=O)([O-])[O-])[C@@H](O)[C@H]2O)C=C1.[H+]
Status: approved, chemically balanced.
Gene Ontology function: GO:0003828 alpha-N-acetylneuraminate alpha-2,8-sialyltransferase activity
Cross-references: MetaCyc RXN-18275
Specific form of: a ganglioside GM3 + CMP-N-acetyl-beta-neuraminate = a ganglioside GD3 + CMP + H(+) (RHEA:48288)

Enzymes curated in Swiss-Prot (12 proteins, 6 organisms):
- Homo sapiens (Human): ST8SIA3, Alpha-N-acetylneuraminate alpha-2,8-sialyltransferase ST8SIA3 (O43173; physiological direction left-to-right; by similarity); ST8SIA6, Alpha-2,8-sialyltransferase 8F (P61647; by similarity); ST8SIA1, Alpha-N-acetylneuraminide alpha-2,8-sialyltransferase (Q92185; physiological direction left-to-right; experimental; PMID:18348864, PMID:22885356, PMID:7937974, PMID:8058740, PMID:8195250, PMID:8631981, PMID:8706663)
- Mus musculus (Mouse): St8sia1, Alpha-N-acetylneuraminide alpha-2,8-sialyltransferase (Q64687; physiological direction left-to-right; experimental; PMID:8910600); St8sia3, Alpha-N-acetylneuraminate alpha-2,8-sialyltransferase ST8SIA3 (Q64689; physiological direction left-to-right; experimental; PMID:7782326); St8sia6, Alpha-2,8-sialyltransferase 8F (Q8K4T1; experimental; PMID:11980897)
- Xenopus laevis (African clawed frog): st8sia1, Alpha-N-acetylneuraminide alpha-2,8-sialyltransferase (Q6ZXA0; physiological direction left-to-right; experimental; PMID:17333390, PMID:18095347)
- Bos taurus (Bovine): ST8SIA1, Alpha-N-acetylneuraminide alpha-2,8-sialyltransferase (Q6ZXD2; physiological direction left-to-right; by similarity)
- Pan troglodytes (Chimpanzee): ST8SIA1, Alpha-N-acetylneuraminide alpha-2,8-sialyltransferase (P61642; physiological direction left-to-right; by similarity); ST8SIA3, Alpha-N-acetylneuraminate alpha-2,8-sialyltransferase ST8SIA3 (P61644; physiological direction left-to-right; by similarity); ST8SIA6, Alpha-2,8-sialyltransferase 8F (P61648; by similarity)
- Xenopus tropicalis (Western clawed frog) (Silurana tropicalis): st8sia1, Alpha-N-acetylneuraminide alpha-2,8-sialyltransferase (Q6DNG6; physiological direction left-to-right; by similarity)

Literature: PMID:22885356, PMID:18348864, PMID:8058740, PMID:7937974, PMID:8706663, PMID:8195250, PMID:8631981
